MetaCyc pathway: oleate β-oxidation (reductase-dependent, yeast)

3 reactions in ModelSEED biochemistry, ordered through shared intermediates.

1. rxn45969 | unnamed reaction | 3,5-tetradecadienoyl-CoA <=> (2E,4E)-tetradeca-2,4-dienoyl-CoA | EC 5.3.3.21; dG'0 0.0 +/- 0.0 kcal/mol (eQuilibrator)
2. rxn48154 | 2-trans,4-trans-tetradecadienoyl-CoA reductase | NADPH + H+ + (2E,4E)-tetradeca-2,4-dienoyl-CoA => NADP + (3E)-tetradec-3-enoyl-CoA | dG'0 -15.5 +/- 0.4 kcal/mol (eQuilibrator)
3. rxn42267 | unnamed reaction | (3E)-tetradec-3-enoyl-CoA <=> (2E)-Tetradecenoyl-CoA | dG'0 0.0 +/- 0.0 kcal/mol (eQuilibrator)

Classes: Fatty Acid Degradation; Fatty Acid and Lipid Degradation; Degradation/Utilization/Assimilation